MNXR121940: cyclopropane-fatty-acyl-phospholipid synthase

Reaction: S-adenosyl-L-homocysteine + a [phospholipid]-cis-9,10-methyleneoctadecanoate = S-adenosyl-L-methionine + a (9Z)-octadecenoyl-containing glycerolipid
Not balanced or not checked.
Compounds:
- S-adenosyl-L-homocysteine (MNXM1102167; chebi:57856), C14H20N6O5S, charge 0, SMILES NC1=NC=NC2=C1N=CN2[C@@H]1O[C@H](CSCC[C@H]([NH3+])C(=O)[O-])[C@@H](O)[C@H]1O
- a [phospholipid]-cis-9,10-methyleneoctadecanoate (MNXM147945; metacycM:Lipid-dihydrosterculate), C19H35O*, charge 0, SMILES [*]C(=O)CCCCCCC[C@@H]1C[C@@H]1CCCCCCCC
- S-adenosyl-L-methionine (MNXM1363767; chebi:59789), C15H23N6O5S, charge 1, SMILES C[S+](CC[C@H]([NH3+])C(=O)[O-])C[C@H]1O[C@@H](N2C=NC3=C2N=CN=C3N)[C@H](O)[C@@H]1O
- a (9Z)-octadecenoyl-containing glycerolipid (MNXM65474; chebi:88240), C18H33O*, charge 0, SMILES [*]C(=O)CCCCCCC/C=C\CCCCCCCC
EC numbers: 2.1.1.79 (cyclopropane-fatty-acyl-phospholipid synthase)

The same reaction in each source database:
- MetaCyc RXN-7421: S-adenosyl-L-methionine + a [phospholipid]-oleate => a [phospholipid]-cis-9,10-methyleneoctadecanoate + S-adenosyl-L-homocysteine + H+
- ModelSEED rxn48180: S-Adenosyl-L-methionine + Oleoyl-groups = S-Adenosyl-homocysteine + H+ + Lipid-dihydrosterculate
